EC 2.1.1.57: methyltransferase cap1 (BRENDA) (part 2 of 2)
Reaction: S-adenosyl-L-methionine + a 5'-(N7-methyl 5'-triphosphoguanosine)-(purine-ribonucleotide)-[mRNA] = S-adenosyl-L-homocysteine + a 5'-(N7-methyl 5'-triphosphoguanosine)-(2'-O-methyl-purine-ribonucleotide)-[mRNA]

Belanger, F.; Stepinski, J.; Darzynkiewicz, E.; Pelletier, J. Characterization of hMTr1, a human Cap1 2-O’-ribose methyltransferase (2010), J. Biol. Chem., 285, 33037-33044.
Organisms: Homo sapiens
Substrates and products: the enzyme catalyzes specific methylation of the 2'-O-ribose of the first nucleotide of a capped RNA transcript; S-adenosyl-L-methionine + m7G(5')pppG-RNA -> S-adenosyl-L-homocysteine + m7G(5')pppGm-RNA (cap1 formation is optimal at 0.005 mM S-adenosyl-L-methionine)
Metals and ions: Mg2+ (the enzyme exhibits optimum activity in the presence of 2 mM MgCl2)
Inhibitors (-): Mg2+ (almost complete inhibition at 100 mM); S-adenosyl-L-homocysteine (inhibitory at concentrations beyond 0.002 mM)
Function: physiological function (the enzyme is responsible for cap1 formation in vivo)
Localisation: nucleus
Source tissue: HeLa cell
Variants: K239A (the mutant shows no activity)
pH optimum: 7 (about pH 7.0)
pH range: 5.5-9
Cloning: expressed in Escherichia coli BL21(DE3) cells
Purification: nickel-nitrilotriacetic acid resin column chromatography and heparin-Sepharose 6 column chromatography
Names used: cap1 2-O'-ribose methyltransferase; FtsJ methyltransferase domain-containing 2; FTSJD2; ISG95; Mtr1

Lugari, A.; Betzi, S.; Decroly, E.; Bonnaud, E.; Hermant, A.; Guillemot, J.C.; Debarnot, C.; Borg, J.P.; Bouvet, M.; Canard, B.; Morelli, X.; Lecine, P. Molecular mapping of the RNA cap 2'-O-methyltransferase activation interface between severe acute respiratory syndrome coronavirus nsp10 and nsp16 (2010), J. Biol. Chem., 285, 33230-33241.
Organisms: Severe acute respiratory syndrome-related coronavirus
Activators (+): nsp10 protein (nsp16 carries RNA cap 2'-O-methyltransferase activity only in the presence of its interacting partner nsp10)
Variants: G70A (the nsp10 mutation abrogates stimulation of nsp16 enzyme activity); G94A (the nsp10 mutation binds nsp16 with a slightly reduced affinity (60%) but is still able to stimulate nsp16 2'O-MTase activity); G94D (the nsp10 mutation abrogates stimulation of nsp16 enzyme activity); K93A (the nsp10 mutation abrogates stimulation of nsp16 enzyme activity); K93E (the nsp10 mutation abrogates stimulation of nsp16 enzyme activity); K95A (the nsp10 mutation binds nsp16 with a slightly reduced affinity (80%) but is still able to stimulate nsp16 2'O-MTase activity); M44A (the nsp10 mutation abrogates stimulation of nsp16 enzyme activity); R78A (the nsp10 mutation abrogates stimulation of nsp16 enzyme activity); R78G (the nsp10 mutation abrogates stimulation of nsp16 enzyme activity); S72A (the mutant protein binds nsp16 but weakly activates 2'O-MTase activity); V42A (the nsp10 mutation abrogates stimulation of nsp16 enzyme activity); Y96A (the nsp10 mutation abrogates stimulation of nsp16 enzyme activity); Y96F (the nsp10 mutation overstimulates nsp16 enzyme activity); Y96I (the nsp10 mutation abrogates stimulation of nsp16 enzyme activity); Y96V (the nsp10 mutation abrogates stimulation of nsp16 enzyme activity)
Cloning: expressed in Escherichia coli C41 (DE3) cells
Purification: HisPur cobalt resin column chromatography
Application: medicine (the nsp10-nsp16 interface represents an attractive target for antivirals against human and animal pathogenic coronaviruses)
Names used: 2'-O-methyltransferase; 2'-O-MTase; nsp16; RNA cap 2'-O-methyltransferase; RNA cap 2'O-MTase

Decroly, E.; Debarnot, C.; Ferron, F.; Bouvet, M.; Coutard, B.; Imbert, I.; Gluais, L.; Papageorgiou, N.; Sharff, A.; Bricogne, G.; Ortiz-Lombardia, M.; Lescar, J.; Canard, B. Crystal structure and functional analysis of the SARS-coronavirus RNA cap 2’-O-methyltransferase nsp10/nsp16 complex (2011), PLoS Pathog., 7, e1002059.
Organisms: Severe acute respiratory syndrome-related coronavirus
Substrates and products: S-adenosyl-L-methionine + m7G(5')pppA-RNA -> S-adenosyl-L-homocysteine + m7G(5')pppAm-RNA
Metals and ions: Mg2+ (contains Mg2+, Mg2+ can be substituted by Mn2+ or Ca2+, but not Zn2+)
Activators (+): nsp10 protein (the methyltransferase is only active in the presence of its activating partner nsp10)
Variants: D106A (the mutant shows 38% of wild type activity); D130A (the mutant shows 2% of wild type activity); D99A (inactive); E203A (inactive); G73A (the mutant shows 18% of wild type activity); I40A (the mutant shows 8% of wild type activity); K170A (inactive); K46A (the mutant shows 1% of wild type activity); L244A (inactive); M247A (inactive); M41A (the mutant shows 4% of wild type activity); N43A (the mutant shows 11% of wild type activity); Q87A (the mutant shows 62% of wild type activity); R86A (inactive); S188A (the substitution shows 72% loss of activity with no significant effect on the stability of the nsp10/nsp16 complex); T48A (the mutant shows 20% of wild type activity); T54E (the substitution shows 72% loss of activity with no significant effect on the stability of the nsp10/nsp16 complex); T58A (the substitution shows 43% loss of activity with no significant effect on the stability of the nsp10/nsp16 complex); T58E (the substitution shows 99% loss of activity with 54% association of the Nsp10/nsp16 complex compared to the wild type); T58N (the substitution shows 70% loss of activity with no significant effect on the stability of the nsp10/nsp16 complex); V104G (the mutant shows 4% of wild type activity); V44A (the mutant shows 1% of wild type activity); V78A (inactive); Y132A (the mutant shows 5% of wild type activity); Y132F (the mutant shows 9% of wild type activity); Y132H (inactive); Y132T (the mutant shows 5% of wild type activity); Y30A (the mutant shows 1% of wild type activity); Y30F (the mutant shows 6% of wild type activity); Y96A (the mutation abrogates nsp10/nsp16 interaction with enzyme activity); Y96F (the mutation increases both nsp10/nsp16 interaction with MTase activity and enzyme activity)
Names used: (nucleoside-2'-O-)-methyltransferase; 2'-O-MTase; nsp10/16 complex; nsp16 protein; RNA cap 2'-O-methyltransferase

Chen, Y.; Su, C.; Ke, M.; Jin, X.; Xu, L.; Zhang, Z.; Wu, A.; Sun, Y.; Yang, Z.; Tien, P.; Ahola, T.; Liang, Y.; Liu, X.; Guo, D. Biochemical and structural insights into the mechanisms of SARS coronavirus RNA ribose 2-O-methylation by nsp16/nsp10 protein complex (2011), PLoS Pathog., 7, e1002294.
Organisms: Severe acute respiratory syndrome-related coronavirus, Severe acute respiratory syndrome-related coronavirus WHU
Protein: G8H306 (nsp16) [Severe acute respiratory syndrome-related coronavirus, Severe acute respiratory syndrome-related coronavirus WHU]
Substrates and products: the enzyme does not methylate m7G(5')pppG-RNA [Severe acute respiratory syndrome-related coronavirus, Severe acute respiratory syndrome-related coronavirus WHU]; S-adenosyl-L-methionine + m7G(5')pppA-RNA -> S-adenosyl-L-homocysteine + m7G(5')pppRA-RNA [Severe acute respiratory syndrome-related coronavirus, Severe acute respiratory syndrome-related coronavirus WHU]
Activators (+): nsp10 protein (nsp16 requires non-structural protein nsp10 as a stimulatory factor to execute its methyltransferase activity by binding both S-adenosyl-L-methionine and RNA substrate) [Severe acute respiratory syndrome-related coronavirus]
Variants: G70A (the mutant shows reduced activity compared to the wild type) [Severe acute respiratory syndrome-related coronavirus]; H83A/P84A (inactive) [Severe acute respiratory syndrome-related coronavirus]; K93A (the mutant shows reduced activity compared to the wild type) [Severe acute respiratory syndrome-related coronavirus]; Y76A/C77A/R78A (inactive) [Severe acute respiratory syndrome-related coronavirus]
Subunits: x * 35000, SDS-PAGE [Severe acute respiratory syndrome-related coronavirus]
Molecular weight: 35000 Da (x * 35000, SDS-PAGE) [Severe acute respiratory syndrome-related coronavirus]
Crystal structure: hanging drop vapor diffusion method, using in 0.1 M MES, pH 5.0, 2 M NaCl, 0.1 M NaH2PO4, 0.1 M KH2PO4 after 24 h at 25°C [Severe acute respiratory syndrome-related coronavirus]
Cloning: expressed in Escherichia coli BL21(DE3) cells [Severe acute respiratory syndrome-related coronavirus]
Purification: Ni-NTA resin column chromatography and Superdex 200 gel filtration [Severe acute respiratory syndrome-related coronavirus]
Names used: 2'-O-MTase [Severe acute respiratory syndrome-related coronavirus]; 2'O-MTase [Severe acute respiratory syndrome-related coronavirus]; nsp16 [Severe acute respiratory syndrome-related coronavirus]; nsp16/nsp10 protein complex [Severe acute respiratory syndrome-related coronavirus]

Szretter, K.J.; Daniels, B.P.; Cho, H.; Gainey, M.D.; Yokoyama, W.M.; Gale, M.; Virgin, H.W.; Klein, R.S.; Sen, G.C.; Diamond, M.S. 2-O methylation of the viral mRNA cap by West Nile virus evades Ifit1-dependent and -independent mechanisms of host restriction in vivo (2012), PLoS Pathog., 8, e1002698.
Organisms: West Nile virus
Function: malfunction (viruses lacking 2'-O methyltransferase activity exhibit attenuation in primary macrophages)
Variants: E218A (the mutation abolishes 2'-O-methyltransferase activity and enhances replication but not virulence in Ifit1-deficient mice after peripheral infection)
Names used: 2'-O methyltransferase; NS5

Chung, K.Y.; Dong, H.; Chao, A.T.; Shi, P.Y.; Lescar, J.; Lim, S.P. Higher catalytic efficiency of N-7-methylation is responsible for processive N-7 and 2-O methyltransferase activity in dengue virus (2010), Virology, 402, 52-60.
Organisms: Dengue virus
Substrates and products: S-adenosyl-L-methionine + m7G(5')pppG-RNA -> S-adenosyl-L-homocysteine + m7G(5')pppGm-RNA (m7GTP capped nucleotides 1-110. 2'-O MTase activity is seen only in glycine buffer, at pH 10, with a minimum RNA length of 20 nucleotides needed)
Inhibitors (-): S-adenosyl-L-homocysteine; sinefungin
IC50: 0.000041 mM for sinefungin (in glycine buffer (pH 10.0), at 22°C); 0.00049 mM for S-adenosyl-L-homocysteine (in glycine buffer (pH 10.0), at 22°C)
KM: 0.19 mM for S-adenosyl-L-methionine (apparent value, in glycine buffer (pH 10.0), at 22°C); 1.8 mM for m7G(5')pppG-RNA (apparent value, in glycine buffer (pH 10.0), at 22°C)
Cloning: expressed in Escherichia coli BL21 cells
Purification: GSTPrep 16/10 column chromatography
Names used: 2'-O MTase; 2'O methyltransferase; NS5 MTase

Zhang, X.; Wei, Y.; Ma, Y.; Hu, S.; Li, J. Identification of aromatic amino acid residues in conserved region VI of the large polymerase of vesicular stomatitis virus is essential for both guanine-N-7 and ribose 2-O methyltransferases (2010), Virology, 408, 241-252.
Organisms: vesicular stomatitis virus
Substrates and products: S-adenosyl-L-methionine + m7G(5')pppA-RNA -> S-adenosyl-L-homocysteine + m7G(5')pppAm-RNA; S-adenosyl-L-methionine + m7G(5')pppN-RNA -> S-adenosyl-L-homocysteine + m7G(5')pppNm-RNA
Inhibitors (-): S-adenosyl-L-homocysteine (complete inhibition at 1 mM)
Variants: E1674A (the mutation in the V1 region of L protein abolishes 2'-O methylation activity); E1674D (the mutation in the V1 region of L protein shows severely reduced 2'-O methylation activity (about 20%) compared to the wild type); E1674K (the mutation in the V1 region of L protein shows severely reduced 2'-O methylation activity (about 15%) compared to the wild type); E1674Q (the mutation in the V1 region of L protein shows severely reduced 2'-O methylation activity (about 15%) compared to the wild type); F1691A (the mutation in the V1 region of L protein abolishes 2'-O methylation activity); F1691W (the mutation in the V1 region of L protein shows slightly reduced 2'-O methylation activity (about 78%) compared to the wild type); F1691Y (the mutation in the V1 region of L protein shows slightly reduced 2'-O methylation activity (about 80%) compared to the wild type); Y1650A (the mutation in the V1 region of L protein abolishes 2'-O methylation activity); Y1650F (the mutation in the V1 region of L protein shows slightly reduced 2'-O methylation activity (about 85%) compared to the wild type); Y1650W (the mutation in the V1 region of L protein shows slightly reduced 2'-O methylation activity (about 90%) compared to the wild type)
Names used: 2'-O MTase; L protein domain VI; large polymerase protein domain VI; ribose 2'-O methyltransferase

Ke, M.; Chen, Y.; Wu, A.; Sun, Y.; Su, C.; Wu, H.; Jin, X.; Tao, J.; Wang, Y.; Ma, X.; Pan, J.A.; Guo, D. Short peptides derived from the interaction domain of SARS coronavirus nonstructural protein nsp10 can suppress the 2'-O-methyltransferase activity of nsp10/nsp16 complex (2012), Virus Res., 167, 322-328.
Organisms: Severe acute respiratory syndrome-related coronavirus, Severe acute respiratory syndrome-related coronavirus WHU
Substrates and products: S-adenosyl-L-methionine + m7G(5')pppA-RNA -> S-adenosyl-L-homocysteine + m7G(5')pppAm-RNA [Severe acute respiratory syndrome-related coronavirus, Severe acute respiratory syndrome-related coronavirus WHU]
Activators (+): nsp10 protein (nsp10 acts as an essential trigger to activate the 2'-O-methyltransferase activity of nsp16. The region of amino acids 42120 in nsp10 is needed for stimulating the nsp16 2'-O-methyltransferase activity) [Severe acute respiratory syndrome-related coronavirus]
Inhibitors (-): peptides K12 (aa 68-80 of nsp10), and K29 (aa 68-96 of nsp10) decrease the S-adenosyl-L-methionine (SAM) binding by nsp16 in a dose-dependent manner. When 0.4 mM of K29 is used, it almost abolishes the SAM-binding activity of nsp16. In contrast, the peptides K8 (aa 100-107 of nsp10), K10 (aa 91-100 of nsp10) and K20 (aa 40-59 of nsp10), which cannot inhibit the 2'-O-MTase activity of nsp16, have no effect on SAM binding of nsp16, even when the final concentration of 0.5 mM is applied [Severe acute respiratory syndrome-related coronavirus]
Cloning: expressed in Escherichia coli BL21(DE3) cells [Severe acute respiratory syndrome-related coronavirus]
Purification: Ni-NTA resin column chromatography [Severe acute respiratory syndrome-related coronavirus]
Names used: 2'-O-methyltransferase [Severe acute respiratory syndrome-related coronavirus]; 2'-O-MTase [Severe acute respiratory syndrome-related coronavirus]; 2'O-MTase [Severe acute respiratory syndrome-related coronavirus]; nsp10/nsp16 complex [Severe acute respiratory syndrome-related coronavirus]; RNA cap 2'-O-MTase [Severe acute respiratory syndrome-related coronavirus]

Stewart, M.E.; Roy, P. Structure-based identification of functional residues in the nucleoside-2-O-methylase domain of Bluetongue virus VP4 capping enzyme (2015), FEBS open bio, 5, 138-146.
Organisms: bluetongue virus
Protein: C5IWW0
Substrates and products: S-adenosyl-L-methionine + 7Me-GpppG -> S-adenosyl-L-homocysteine + 7Me-Gppp-2'OMe-G
Variants: D265E (complete loss of 2'-O-methylation activity, Bluetongue virus replication in cells is abrogated); D265V (complete loss of 2'-O-methylation activity, Bluetongue virus replication in cells is abrogated); N311A (2fold reduction of 2'-O-methylation activity, Bluetongue virus replication in cells is abrogated); N311A/Y334/R367A (2fold reduction of 2'-O-methylation activity, Bluetongue virus replication in cells is abrogated); R367A (mutation does not affect methyl group transfer); Y334A (mutation does not affect methyl group transfer)
Subunits: x * 74000, calculated
Molecular weight: 74000 Da (x * 74000, calculated)
Crystal structure: to 2.5 A resolution. Residues 175 to 377 encode a distinct 2'-O MT domain segregated from the other domains and responsible for methylation of cap0 structure
Cloning: baculovirus expression system
Names used: VP4

Simabuco, F.M.; Pavan, I.C.B.; Pestana, N.F.; Carvalho, P.C.; Basei, F.L.; Campos Granato, D.; Paes Leme, A.F.; Zanchin, N.I.T. Interactome analysis of the human cap-specific mRNA (nucleoside-2'-O-)-methyltransferase 1 (hMTr1) protein (2019), J. Cell. Biochem., 120, 5597-5611 .
Organisms: Homo sapiens
Protein: CMTR1 (Q8N1G2)
Natural substrates and products: S-adenosyl-L-methionine + a 5'-(N7-methyl 5'-triphosphoguanosine)-(purine-ribonucleotide)-[mRNA] -> S-adenosyl-L-homocysteine + a 5'-(N7-methyl 5'-triphosphoguanosine)-(2'-O-methyl-purine-ribonucleotide)-[mRNA]
Substrates and products: S-adenosyl-L-methionine + a 5'-(N7-methyl 5'-triphosphoguanosine)-(purine-ribonucleotide)-[mRNA] -> S-adenosyl-L-homocysteine + a 5'-(N7-methyl 5'-triphosphoguanosine)-(2'-O-methyl-purine-ribonucleotide)-[mRNA]
Localisation: nucleus
Source tissue: HEK-293 cell; HeLa cell
Names used: cap-specific mRNA (nucleoside-2'-O-)-methyltransferase 1; KIAA0082; Mtr1

Toczydlowska-Socha, D.; Zielinska, M.M.; Kurkowska, M.; Astha, M.; Almeida, C.F.; Stefaniak, F.; Purta, E.; Bujnicki, J.M. Human RNA cap1 methyltransferase CMTr1 cooperates with RNA helicase DHX15 to modify RNAs with highly structured 5 termini (2018), Philos. Trans. R. Soc. Lond. B Biol. Sci., 373, 20180161 .
Organisms: Homo sapiens
Natural substrates and products: S-adenosyl-L-methionine + a 5'-(N7-methyl 5'-triphosphoguanosine)-(purine-ribonucleotide)-[mRNA] -> S-adenosyl-L-homocysteine + a 5'-(N7-methyl 5'-triphosphoguanosine)-(2'-O-methyl-purine-ribonucleotide)-[mRNA]
Substrates and products: S-adenosyl-L-methionine + a 5'-(N7-methyl 5'-triphosphoguanosine)-(purine-ribonucleotide)-[mRNA] -> S-adenosyl-L-homocysteine + a 5'-(N7-methyl 5'-triphosphoguanosine)-(2'-O-methyl-purine-ribonucleotide)-[mRNA]
Activators (+): ATP-dependent RNA DHX15 helicase the enzyme acts poorly on capped RNA molecules whose 5'-terminal residues are base-paired to form secondary structure. However, the enzyme uses its G-patch domain to form a strong complex with ATP-dependent RNA, which significantly improves the efficiency of cap1 methylation of such RNAs
Subunits: x * 95000, SDS-PAGE
Cloning: expressed in High Five insect cells and HEK-293 cells
Purification: HiTrap heparin column chromatography and HIS Select nickel affinity gel filtration and HiTrap Q column chromatography
Names used: CMTr1; RNA cap1 methyltransferase

Quirin, T.; Chen, Y.; Pietilae, M.K.; Guo, D.; Ahola, T. The RNA capping enzyme domain in protein A is essential for flock house virus replication (2018), Viruses, 10, 483 .
Organisms: Flock house virus
Function: physiological function the RNA capping enzyme domain in protein A is essential for flock house virus replication
Variants: D141A RNA synthesis is severely impaired in this mutant; DELTA2-35 RNA synthesis is severely impaired in this mutant; H93A RNA synthesis is severely impaired in this mutant; R100A RNA synthesis is severely impaired in this mutant; W215A the mutant shows reduced RNA synthesis activity compared to the wild type
Names used: RNA capping enzyme domain in protein A